Reaction: 2 oxidized [2Fe-2S]-[ferredoxin] + protochlorophyllide a = 2 reduced [2Fe-2S]-[ferredoxin] + 3,8-divinyl protochlorophyllide a
Not balanced or not checked.

The same reaction in each source database:
- Rhea: protochlorophyllide a + 2 oxidized [2Fe-2S]-[ferredoxin] = 3,8-divinyl protochlorophyllide a + 2 reduced [2Fe-2S]-[ferredoxin] + 2 H(+)

Names: 3,8-divinyl protochlorophyllide a 8-vinyl-reductase (ferredoxin)
EC numbers: 1.3.7.13 (3,8-divinyl protochlorophyllide a 8-vinyl-reductase (ferredoxin))
Source identifiers: Rhea 48896
MetaNetX MNXR169302
